Pathway: chlorophyll biosynthesis (light-independent)
Organism: Isoetes echinospora (Spiny-spored quillwort) (Isoetes tenella)

Class: Porphyrin-containing compound metabolism

Member: Light-independent protochlorophyllide reductase subunit B, gene chlB, UniProt Q32450, EC 1.3.7.7
  chlorophyllide a + oxidized 2[4Fe-4S]-[ferredoxin] + 2 ADP + 2 phosphate = protochlorophyllide a + reduced 2[4Fe-4S]-[ferredoxin] + 2 ATP + 2 H2O [RHEA:28202]
  Cofactors: [4Fe-4S] cluster
  Location: Plastid, chloroplast
